CDK5R1 (Homo sapiens): relations recorded in HumanCyc
Pathway Commons derived these pairs by rule from the database's reactions. Any PMIDs belong to those reactions, and may not test the pair.

CDK5R1 catalyses a step that follows the step catalysed by OGA [PMID 11788610].